Organism: Haemophilus influenzae (strain PittGG)

Sub-pathway: (R)-lactate from methylglyoxal
Step 2 of 2: Hydroxyacylglutathione hydrolase, gene gloB (CGSHiGG_01615), UniProt A5UF43, EC 3.1.2.6
  an S-(2-hydroxyacyl)glutathione + H2O = a 2-hydroxy carboxylate + glutathione + H(+) [RHEA:21864]
  Cofactors: Zn(2+)
  Evidence for the pathway: by sequence model

Pathway: methylglyoxal degradation (secondary metabolite metabolism) in Haemophilus influenzae (strain PittGG).
